Reaction: H2O + D-Seryl-D-alanine <-> D-Alanine + D-Serine (SABIO-RK)

Enterococcus faecium: Dipeptidases (EC 3.4.13), vanX (Q06241). Source: Overexpression, purification, and characterization of VanX, a D-, D-dipeptidase which is essential for vancomycin resistance in Enterococcus faecium BM4147 (PMID 7873524).
  - H2O + D-Seryl-D-alanine => D-Alanine + D-Serine; rate law Michaelis-Menten; recombinant; pH 8, 22 °C; kcat/Km(D-Seryl-D-alanine) 200 ± 10 M^-1 s^-1, Km(D-Seryl-D-alanine) 0.0017 ± 0.0001 M, concentration(D-Seryl-D-alanine) 0.0001 to 0.05 M, kcat 0.35 ± 0.01 s^-1, concentration(unknown compound) 1.2e-06 M, Vmax 2.167e-05 ± 5e-06 mol s^-1 g^-1